# FruR regulon

Organism: Lactobacillus salivarius subsp. salivarius UCC118
Source: RegPrecise 3
Regulator type: Transcription factor
Regulation mode: repressor
Size: 3 genes in 1 operons
Method: comparative genomics reconstruction; positions are relative to the first gene's start codon

Regulated operons:
- fruR-fruB-fruA. Sites: TGATTTTTTTTGACTATTTA at -71 (score 5); TGACTATTTATGATTGAATT at -61 (score 5.7). Genes: fruR (LSL_0163): Fructose utilization transcriptional regulator FruR, DeoR family; fruB (LSL_0164): 1-phosphofructokinase (EC 2.7.1.56); fruA (LSL_0165): Fructose-specific PTS, EIIABC component (EC 2.7.1.69).

Biological process: Fructose utilization
Effector: Fructose-6-phosphate
Regulator family: DeoR
Regulator locus tag: LSL_0163
Regulog: FruR - Lactobacillaceae
